QRICH2 (glutamine rich 2)
Signalling relations curated in SPIKE. Organism: Homo sapiens.

- Interacts with: MPDU1 (Y2H) [PMID 17145710]; ZNRD2 (Y2H) [PMID 17145710]; MAGEB2 (Y2H) [PMID 17145710]; GAPDH (Y2H) [PMID 17145710]; NUP98 (Y2H) [PMID 17145710]; EIPR1 (Y2H) [PMID 17145710]; SNAI1 (Y2H) [PMID 17145710]